Bavisant
KEGG drug group DG02043

Members
* D09870  Bavisant (USAN/INN)
* D09871  Bavisant dihydrochloride (USAN)
